JYL 1421
Macaca fascicularis, Comparative Toxicogenomics Database, MeSH C466314

Interactions in context:
- JYL 1421 inhibits the reaction [Capsaicin results in increased activity of TRPV1 protein] (PMID 17392452)
